Kynurenine Pathway in Psoriasis: Mechanisms and Therapeutic Opportunities
The Kynurenine Pathway in Psoriasis: Mechanisms and Therapeutic Opportunities. Shan Huang, et al. Inflammation. 2025 Jul 21;48(6). PMC12722332, F1

Key enzymes and metabolites involved in the kynurenine pathway (KP)

Automatic matches of the figure's words to Homo sapiens gene names (unchecked): KYNU, AFMID, KMO, HAAO, ACMSD, QPRT
